Regulon: NrtR regulon
Species: Thauera sp. MZ1T
Database: RegPrecise 3
Biological process: NAD biosynthesis
Effector: Adenosine diphosphate ribose
Regulator family: NrtR
Regulator locus tag: Tmz1t_0345
Regulog: NrtR - Various betaproteobacteria
Regulator type: Transcription factor
Regulation mode: repressor
Size: 2 genes in 2 operons
Method: comparative genomics reconstruction; positions are relative to the first gene's start codon

Regulated operons:
- nrtX. Site: TTAGTGGCACAGAGACACCTA at -49 (score 5.2). Genes: nrtX (Tmz1t_0346): NrtR-regulated hypothetical OrfX, Band 7 protein domain.
- nrtR. Site: TAGGTGTCTCTGTGCCACTAA at -87 (score 5.2). Genes: nrtR (Tmz1t_0345): Nudix-related transcriptional regulator NrtR.
